SynGO synapse annotation of eat-17
GO-CAM causal activity model. Organism: Caenorhabditis elegans.
Rationale: Figure 1A: DCV secretion from cholinergic motoneurons was assayed using a transgenic strain (nuIs183) expressing the proneuropeptide NLP-21 tagged to YFP exclusively in dorsally projecting cholinergic motoneurons. This strain has been successfully used to assay DCV biogenesis and release. At the trans-Golgi, the proneuropeptide NLP-21-YFP fusion is packaged into DCVs, where it is subsequently processed into active neuropeptides and soluble YFP. YFP-labeled DCVs are then transported to axonal release sites. After fusion, the soluble YFP is released into the body cavity. Here, it is constitutively endocytosed by macrophage-like cells, called coelomocytes. The YFP fluorescence in coelomocytes can, therefore, be used as an indirect readout for DCV release. Figure 3A: the coelomocyte YFP intensities were almost abolished in the two tbc-4 deletion alleles, tbc-4 (ok2928) and tbc-4 (tm3255), by 94.64 ± 2.10% and 95.82 ± 1.39%, respectively. Neuron-specific expression of tbc-4 in tbc-4 (ok2928) strain restored DCV exocytosis. Catalytically inactive TBC-4 R155A were unable to restore DCV exocytosis. Figure 3F: TBC-4 colocalises with Rab-10 in VNC neurons. The paper proposes that tbc-4 might be responsible for regulating the function of Rab10 in DCV exocytosis. 20/01/2021 Dnyanada: The paper shows that Rab10 is involved in dense-core vesicle exocytosis, it also demonstrates that TBC4 is a putative GAP for Rab10. The term "regulation of ..." was chosen as TBC4 regulates dense-core vesicle exocytosis via its GAP activity on Rab10.. Experimental description: The catalytic arginine finger of TBC-4 was mutated to alanine to generate tbc-4 R155A. Wild-type tbc-4, tbc-4 (377-825), and the aforementioned tbc-4 R155A mutant were cloned into pGADT7 as prey. The tested plasmids were mixed to a final concentration of 100 ng/μL along with pbluescript. These mixtures were microinjected into C. elegans to generate transgenic lines as described previously (PMID: 20364145). The tbc-4 (ok2928) and tbc-4(tm3255) were as TBC mutant-strains in the study. The corresponding worm gene is WBGene00020770 (eat-17).

Annotated activities:
1. activity of eat-17 [PMID 23100538]
   part of: regulation of presynaptic dense core granule exocytosis (occurs in cholinergic synapse (part of spinal cord)) [PMID 23100538]

Gene products: eat-17